# CNR1-HCRTR2 complex

Organism: Homo sapiens
Source: CORUM
Cell line: CHO cells
Purification: bioluminescence resonance energy transfer
Reference: PMID 24530395

Subunits (2):
- CNR1 (cannabinoid receptor 1): Cannabinoid receptor 1
- HCRTR2 (hypocretin receptor 2): Orexin receptor type 2

Functions: G protein-coupled receptor signaling pathway; orexin receptor activity; cannabinoid signaling pathway
